Organism: Rattus norvegicus
Source: PhosphoSitePlus regulatory sites

Modified sites with a known effect (3):
- S661 phosphorylation: LYRRKEFsAYTSNCK | function: receptor internalization, altered | note: S661 is required for agonist-induced uncoupling and internalization. | PMID 9660797
- S665 phosphorylation: KEFSAYTsNCKNGFP | function: receptor internalization, altered | note: S665 is required for agonist-induced uncoupling and internalization. | PMID 9660797
- S675 phosphorylation: KNGFPGAsKPSQATL | function: receptor internalization, altered | note: S675 is essential for agonist-induced internalization but not for agonist-induced uncoupling. | PMID 9660797

Protein: Lhcgr (luteinizing hormone/choriogonadotropin receptor)
Protein type: GPCR, family 1; Membrane protein, integral; Membrane protein, multi-pass; Receptor, GPCR
UniProt: P16235
